Rxrg (MGI:MGI:98216)
GO-CAM causal activity model. Organism: Mus musculus.

Annotated activities:
- Rxrg has RNA polymerase II transcription regulatory region sequence-specific DNA binding [PMID 7831303]
- Rxrg has identical protein binding; input Rxrg [PMID 7831303]
- Rxrg acts causally upstream of or within positive regulation of transcription by RNA polymerase II (input Pou5f1) [PMID 7823919]
- Rxrg acts causally upstream of or within retinoic acid receptor signaling pathway [PMID 1312497]
- Rxrg acts causally upstream of or within positive regulation of transcription by RNA polymerase II (part of cellular response to chemical stimulus (input 9-cis-retinoic acid); input 9-cis-retinoic acid) [PMID 8391126]
- Rxrg has nuclear receptor activity [PMID 1312497]
- Rxrg has sequence-specific DNA binding; input Pou5f1 [PMID 7823919]